# mosaic variegated aneuploidy (MVA) syndrome

Organism: Homo sapiens
Source: PhosphoSitePlus disease-associated sites

Proteins with increased modification (1):
- KIF2A (kinesin family member 2A): T554-p increased; PMID 25660017
